HMG20B (high mobility group 20B)
Homo sapiens, CollecTRI

Content: signed transcription factor to target gene interactions collected from curated and text-mined resources

Targets with no sign in the literature, counted as activated by default (1):
- BRCA2 (BRCA2 DNA repair associated): TRRUST; PMID 21399666
